WDR62 (Homo sapiens): relations recorded in PhosphoSitePlus

WDR62 has its phosphorylation controlled by AURKA [PMID 15302935, 18669648, 19413330, 19651622, 19664994, 19664995 and 27 more]; MAPK8 [PMID 16565220, 18669648, 19276368, 19413330, 21983960, 23749302 and 6 more]; PLK1 [PMID 28973348].